# GIT1 (Glycerophosphoinositol transporter 1, P25346), Saccharomyces cerevisiae S288c

Lipid metabolism enzyme curated in SwissLipids (SLP:000000076). Curated reactions: 1.

1. choline alfoscerate => choline alfoscerate (RHEA:32912)